agxtb (ZFIN:ZDB-GENE-010302-3)
Organism: Danio rerio
Type: Gene Ontology causal activity model

Annotated activities:
- agxtb has L-alanine:glyoxylate transaminase activity [sequence similarity: GO_REF:0000024]
- agxtb has L-serine:pyruvate transaminase activity [sequence similarity: GO_REF:0000024]
- agxtb acts causally upstream of or within glyoxylate metabolic process [sequence similarity: GO_REF:0000024]
- agxtb acts causally upstream of or within cellular response to estrogen stimulus [direct assay: PMID 18618001]
- agxtb acts causally upstream of or within pyruvate biosynthetic process [sequence similarity: GO_REF:0000024]
Other statements:
- agxtb (located in mitochondrion) [sequence similarity: GO_REF:0000024]
- agxtb (located in peroxisome) [sequence similarity: GO_REF:0000024]